Complex: Abcg5-Abcg2 complex
Species: Mus musculus
Database: CORUM
Description: Any complex formed between G5 and G1, G2, or G4 was retained in the ER.
Functions: endoplasmic reticulum
Purification: coimmunoprecipitation
Reference: PMID 14504269

Subunits (2):
- Abcg2 (ATP binding cassette subfamily G member 2 (Junior blood group)): ATP-binding cassette sub-family G member 2 
- Abcg5 (ATP binding cassette subfamily G member 5): ATP-binding cassette sub-family G member 5
